Pathway figure: Steroid signalling network
Paper: microRNA-14 as an efficient suppressor to switch off ecdysone production after ecdysis in insects. Kang He, et al. RNA Biol. 2019 Sep;16(9):1313-1325. PMC6693543, F1
Candidate Drosophila melanogaster genes, from OCR of the figure and alias matching: Ptth, Actbeta, daw, InR, babo, ras, Raf, Akt, usp

Caption: The steroid signalling network. The ecdysone-signalling network has been extensively characterized in both D. melanogaster and B. mori and contains three sections: a regulatory pathway that controls ecdysteroidogenesis, the ecdysteriod biosynthesis pathway itself, and a downstream signalling pathway that is responsive to the presence of ecdysteroids (e.g., ecdysone receptor (EcR)). Pathways in the network in B. mori include Ras signalling (KO 04014), MAPK signalling (KO 04010), TGFβ/Activin signalling (KO 04350), insulin signalling (KO 04910), Pi3k-Akt signalling (KO 04151), as well as insect hormone biosynthesis (KO 00981). The schematic illustration of the ecdysone-signalling network was modified from diagrams in three previous reports [–]. The hairpin structures indicate confirmed Bmo-miR-14-5p targeting in the 3ʹ UTR sequences of various genes in the network. Abbreviations: PTTH, prothoracicotropic hormone; DILPs, Drosophila insulin-like peptides; MAPK, mitogen-activated protein kinase; InR, insulin receptor; 20E, 20-hydroxyecdysone; EcR, ecdysone receptor; USP, ultra-spiracle; Br-C, broad-complex core protein.
